SynGO synapse annotation of Ube3a
Organism: Mus musculus
Type: Gene Ontology causal activity model
Rationale: Figure 6: Pre-embedding immunogold labeling for UBE3A in the adult mouse forebrain. Labeling for UBE3A is observed in nucleus, endomembranes of the Golgi, presynapse, postsynapse, dendrites, glial membranes, mitochondria. Figure 7: Quantitation of UBE3A immunogold labeling density over different types of profiles in the adult (A) and juvenile (P7, B) mice. The analysis was performed on large EM photomontages of neuropil (each approx. 10x10microM, 15 fields per mouse, three mice per age group). The majority of UBE3A is localized in neuclei and presynapses, localization to postsynapse was approx 4 times less frequent. Figure 8: Pre-embedding immunogold labeling for UBE3A in cerebral cortex at P7. Similar to Figure 6, ubiquitous labeling with some examples of presynaptic localization. Disease relevance in Figure 9: UBE3A staining in the primary visual cortex of adult AS model mice. Figure 9 M,N: Pre-embedding immunogold labeling for UBE3A in cerebral cortex (primary visual cortex, layers I and II). Only very rare silver/gold particles are located over neuronal nuclei (circles in M). In the neuropil, labeling can be seen in presynaptic terminals (inset in N). Conclusion from the authors: UBE3A deficiency is associated with defects in synaptic plasticity, so its synaptic localization is of particular interest. We found UBE3A in the cytoplasm of dendritic spines at levels equivalent to the level found in dendritic shafts. Labeling was rarely directly over postsynaptic densities (PSDs), consistent with findings from biochemical fractionation studies (Gustin et al., 2010) and with the negative findings of several proteomic studies (Cheng et al., 2006; Collins et al., 2006; Bayes et al., 2012) and thus is unlikely to reflect an inaccessibility of PSDs to UBE3A antibodies. Despite a relatively low concentration in PSDs, UBE3A may nevertheless participate locally in postsynaptic regulation, perhaps by regulating the turnover of SAP97 and other synaptic proteins within the cytoplasm of dendritic spines (Matsumoto et al., 2006; Li et al., 2014). ..... Within axon terminals, UBE3A was specifically associated with synaptic vesicles.. Experimental description: To identify UBE3A, we used a mouse monoclonal antibody (3E5; Sigma-Aldrich, St. Louis, MO; catalog No. SAB1404508, RRID:AB_10740376) raised against a peptide corresponding to amino acids (aa) 315-415 (isoforms 1 and 3) or aa 336-436 (isoform 2) of mouse UBE3A. To verify antibody specificity, we performed immunocytochemistry on brain sections from AS model and UBE3A KO adult mice, run with sections from the littermate WT mice (Fig. 1). We observed robust staining in WT mice (Fig. 1A,B), whose overall pattern of immunostaining was consistent with previous observations (Judson et al., 2014). Staining in AS model mice (Fig. 1C,D) was greatly reduced but not completely absent. In contrast, we observed only an extremely weak "background" pattern of UBE3A labeling in KO mice (Fig. 1E,F), which was unrelated to staining patterns observed in WT brain sections. We conclude from these results that the antibody used here reacts specifically with UBE3A protein.

Annotated activities:
1. activity of Ube3a [electron microscopy, immunodetection assay: PMID 27339004]
   occurs in: synaptic vesicle (part of forebrain) [PMID 27339004]

Gene products: Ube3a